Evodia fruit (JP19)
KEGG drug D00173

[Properties]
Source: Evodia rutaecarpa, Evodia officinalis, Evodia bodinieri, Evodia
Component: Evodiamine, Rutecarpine, Evocarpine, N,N-Dimethyl-5-methoxytryptamine, N-Methylanthranylamide, Synephrine, Cyclic GMP, Limonin, Ocimene, Goshyuic acid, Rutaevin, Evodol, Hydroxyevodiamine

[Efficacy]
Analgesic

[Classification]
Therapeutic category of drugs in Japan > 5  Crude drugs and Chinese medicine formulations > 51  Crude drugs > 510  Crude drugs > 5100  Crude drugs
Risk category of Japanese OTC drugs > Second-class OTC drugs > Crude drugs > Evodia fruit
Risk category of Japanese OTC drugs > Third-class OTC drugs > Crude drugs > Evodia fruit
Traditional Chinese Medicine in Japan > Crude drugs > Drugs for warming the interior > Drugs for warming the interior
Crude drugs > Dicot plants: rosids > Rutaceae (rue family)
Drugs listed in the Japanese Pharmacopoeia > Crude drugs

[Comment]
Rutaceae (rue family) Evodia fruit
Major component: Evodiamine
Therapeutic category: 5100
Product: D00173<JP>

[Cross-references]
PubChem: 7847241
ChEBI: 16226
